N-methyl-L-proline(out) + chloride(out) + 2 Na(+)(out) = N-methyl-L-proline(in) + chloride(in) + 2 Na(+)(in)
Rhea reaction RHEA:72231

Left side:
- N-methyl-L-proline [N-methylproline zwitterion] (outside): CHEBI:133743; formula C6H11NO2, charge 0; SMILES C[NH+]1CCC[C@H]1C(=O)[O-]
- chloride (outside): CHEBI:17996; formula Cl, charge -1; SMILES [Cl-]
- 2 x Na(+) [sodium(1+)] (outside): CHEBI:29101; formula Na, charge 1; SMILES [Na+]
Right side:
- N-methyl-L-proline [N-methylproline zwitterion] (inside): CHEBI:133743; formula C6H11NO2, charge 0; SMILES C[NH+]1CCC[C@H]1C(=O)[O-]
- chloride (inside): CHEBI:17996; formula Cl, charge -1; SMILES [Cl-]
- 2 x Na(+) [sodium(1+)] (inside): CHEBI:29101; formula Na, charge 1; SMILES [Na+]
Reaction SMILES (left to right): C[NH+]1CCC[C@H]1C(=O)[O-].[Cl-].[Na+].[Na+]>>C[NH+]1CCC[C@H]1C(=O)[O-].[Cl-].[Na+].[Na+]
Status: approved, transport across a membrane, chemically balanced.

Enzymes curated in Swiss-Prot (1 proteins, 1 organisms):
- Homo sapiens (Human): SLC6A20, Sodium- and chloride-dependent transporter XTRP3 (Q9NP91; experimental; PMID:15632147)

Literature: PMID:15632147
